GTF2H5 mutation
KEGG variant 404672v1, Homo sapiens
Type: Loss of function
Gene: GTF2H5  general transcription factor IIH subunit 5

## Variations
  mutations; OmimVar: 608780

## Networks
  Nucleotide excision repair (nt06502)

## Diseases
  Trichothiodystrophy (H00866)

## References
  Michalska E et al. A case of severe trichothiodystrophy 3 in a neonate due to mutation in the GTF2H5 gene: Clinical report. Eur J Med Genet 62:103557 (2019) PMID:30359777
